(4Z,7Z,10Z,13Z,16Z,19Z)-docosahexaenoate + O2 = (7S)-hydroperoxy-(4Z,8E,10Z,13Z,16Z,19Z)-docosahexaenoate
Rhea reaction RHEA:64668

Left side:
- (4Z,7Z,10Z,13Z,16Z,19Z)-docosahexaenoate: CHEBI:77016; formula C22H31O2, charge -1; SMILES CC/C=C\C/C=C\C/C=C\C/C=C\C/C=C\C/C=C\CCC(=O)[O-]
- O2 [dioxygen]: CHEBI:15379; formula O2, charge 0; SMILES O=O
Right side:
- (7S)-hydroperoxy-(4Z,8E,10Z,13Z,16Z,19Z)-docosahexaenoate [7S-hydroperoxy-(4Z,8E,10Z,13Z,16Z,19Z)-docosahexaenoate(1−)]: CHEBI:156049; formula C22H31O4, charge -1; SMILES CC/C=C\C/C=C\C/C=C\C/C=C\C=C\[C@H](C/C=C\CCC(=O)[O-])OO
Reaction SMILES (left to right): CC/C=C\C/C=C\C/C=C\C/C=C\C/C=C\C/C=C\CCC(=O)[O-].O=O>>CC/C=C\C/C=C\C/C=C\C/C=C\C=C\[C@H](C/C=C\CCC(=O)[O-])OO
Status: approved, chemically balanced.

Enzymes curated in Swiss-Prot (4 proteins, 4 organisms):
- Homo sapiens (Human): ALOX5, Polyunsaturated fatty acid 5-lipoxygenase (P09917; physiological direction left-to-right; experimental; PMID:32404334, PMID:31664810)
- Mesocricetus auratus (Golden hamster): ALOX5, Polyunsaturated fatty acid 5-lipoxygenase (P51399; physiological direction left-to-right; by similarity)
- Mus musculus (Mouse): Alox5, Polyunsaturated fatty acid 5-lipoxygenase (P48999; physiological direction left-to-right; by similarity)
- Rattus norvegicus (Rat): Alox5, Polyunsaturated fatty acid 5-lipoxygenase (P12527; physiological direction left-to-right; by similarity)

Literature: PMID:32404334
